Complex: Drd2-Ghsr1a receptor complex
Organism: Mus musculus
Source: CORUM 5.0

Subunits:
1. Drd2
2. Ghsr